MET22 and tRNA decay
GO-CAM causal activity model. Organism: Saccharomyces cerevisiae S288C.

Activities:
1. 3'(2'),5'-bisphosphate nucleotidase activity, enabled by MET22 [PMID 7809627]
   part of: tRNA decay [PMID 31619505]

Gene products: MET22